EC 5.3.99.2: Prostaglandin-D synthase (BRENDA) (part 4 of 6)
Reaction: (5Z,13E,15S)-9alpha,11alpha-epidioxy-15-hydroxyprosta-5,13-dienoate = (5Z,13E,15S)-9alpha,15-dihydroxy-11-oxoprosta-5,13-dienoate

Protein in Mus musculus: studied in [Shimizu 1982, Toh 1996, Fujimori 2006, Joo 2007, Qu 2006, Inoue 2009, Ragolia 2008, Han 2009, Saleem 2009, Liu 2009, Hokari 2011, Chowdhury 2011, Mathurin 2011, Christ 2010, Omori 2018]; Ptgds (O09114) [Inui 1999, Iida 2008, Irikura 2009, Kumasaka 2009, Miyamoto 2010, Davani 2015, Kumar 2015]; Kunming White, outbred [Zhu 2004]; ApcMin/+ mice bearing a defect in the adenomatous polyposis coli gene which leads to development of many adenomas [Park 2007]; Ptgds (O09114) (recombinant protein) [Shimamoto 2007]; mouse model of globoid cell leukodystrophy or Krabbes disease, of Tay-Sachs disease, Sandhoff disease, GM1 gangliosidosis and Niemann-Pick type C1 disease [Mohri 2006]; hematopoietic prostaglandin D2 synthase [Trivedi 2006]; isoform lipocalin-type prostaglandin-D synthase [Ohinata 2008]; male [Virtue 2012]; Hpgds (Q9JHF7) [Virtue 2015]
Natural substrates and products in Mus musculus: (5Z,13E)-(15S)-9alpha,11alpha-epidioxy-15-hydroxyprosta-5,13-dienoate -> (5Z,13E)-(15S)-9alpha,15-dihydroxy-11-oxoprosta-5,13-dienoate [Inui 1999]; enzyme may play a role in scavenging harmful lipophilic substrates in lysosomal storage disorders [Mohri 2006]; the lipocalin-type prostaglandin D synthase, prostaglandin D2, and prostaglandin D receptor system plays a pivotal role in the regulation of physiological sleep [Qu 2006]; Prostaglandin H2 -> Prostaglandin D2 [Han 2009, Kumasaka 2009, Miyamoto 2010, Saleem 2009, Liu 2009, Davani 2015, Virtue 2015, Omori 2018, Kumar 2015]; the enzyme is bi-functional capable of synthesising D series prostaglandins and acting as a carrier of small lipophilic molecules [Virtue 2012]
Substrates and products in Mus musculus: (5Z,13E)-(15S)-9alpha,11alpha-epidioxy-15-hydroxyprosta-5,13-dienoate -> (5Z,13E)-(15S)-9alpha,15-dihydroxy-11-oxoprosta-5,13-dienoate [Fujimori 2006, Irikura 2009]; Prostaglandin H2 -> Prostaglandin D2 [Chowdhury 2011, Mathurin 2011, Christ 2010]
Cofactors in Mus musculus: L-PGDS is glutathione-independent [Mathurin 2011]; glutathione (required) [Christ 2010]
Activators (+) in Mus musculus: guanidinium hydrochloride (2.5fold activation at 500 mM, inhibition above, less than 5% activity at 2 M guanidinium hydrochloride) [Inui 1999]; guanidinium hydrochloride (activation up to 750 mM, 1.5fold activition at 500 mM, inhibition above 1 M, complete deactivation at 4 M) [Inui 1999]; Urea (1.6fold activation at 1M, inhibition above, less than 5% activity at 4 M urea) [Inui 1999]
Inhibitors (-) in Mus musculus: retinoic acid (non-competitive) [Shimamoto 2007]; SeCl4 (selective inhibition of enzyme. Intraperitoneal injection of SeCl4 decreases the prostaglandin D2 content in the brain without affecting the amounts of prostaglandins E2 and F2alpha. It inhibits sleep dose-dependently and immediately after the administration) [Qu 2006]; 4-dibenzo [a,d]cyclohepten-5-ylidene-1-[4-(2H-tetrazol-5-yl)-butyl]-piperidine (i.e. AT-56. Orally administered AT-56 below 30 mg/kg body weight decreases the prostaglandin D2 production to 40% in the brain of H-PGDS-deficient mice after a stab-wound injury in a dose-dependent manner without affecting the production of prostaglandin E2 and prostaglandin F2alpha, and also suppresses the accumulation of eosinophils and monocytes in the bronco-alveolar lavage fluid from the antigen-induced lung inflammation model of human L-PGDS-transgenic mice) [Irikura 2009]; U-46619 [Kumasaka 2009]; 4-benzhydryloxy-1-[3-(1H-tetrazol-5-yl)-propyl]piperidine (HQL-79) [Liu 2009]; SeCl4 [Mathurin 2011]; 2-phenyl-5-(1H-pyrazol-3-yl)thiazole [Christ 2010]; 4-[[4-(4-fluoro-3-methylphenyl)-1,3-thiazol-2-yl]amino]-2-hydroxybenzoic acid [Christ 2010]; 5-(3-cyanophenyl)-N-(diphenylmethyl)thiophene-2-carboxamide [Christ 2010]; 5-(3-hydroxyphenyl)thiophene-2-carboxylic acid [Christ 2010]; 5-amino-4-[[(3'-hydroxybiphenyl-4-yl)carbonyl]amino]-5-oxopentanoic acid [Christ 2010]; HQL-79 [Christ 2010, Virtue 2015]; N-(1,6-diamino-1-oxohexan-2-yl)-3'-hydroxybiphenyl-4-carboxamide [Christ 2010]; N-(1-amino-1-oxo-3-phenylpropan-2-yl)-2,3'-dihydroxybiphenyl-4-carboxamide [Christ 2010]; N-(1-amino-1-oxo-3-phenylpropan-2-yl)-3'-hydroxybiphenyl-3-carboxamide [Christ 2010]; N-(1-amino-1-oxo-3-phenylpropan-2-yl)-3'-hydroxybiphenyl-4-carboxamide [Christ 2010]; N-(1-amino-1-oxo-3-phenylpropan-2-yl)-3,3'-dihydroxybiphenyl-4-carboxamide [Christ 2010]; N-(1-amino-1-oxo-3-phenylpropan-2-yl)-4-(1H-indol-4-yl)benzamide [Christ 2010]; N-(1-amino-1-oxo-3-phenylpropan-2-yl)-4-(thiophen-2-yl)benzamide [Christ 2010]; N-(1-amino-1-oxo-3-phenylpropan-2-yl)-5-(3-hydroxyphenyl)-thiophene-2-carboxamide [Christ 2010]; N-(1-amino-1-oxo-3-phenylpropan-2-yl)-6-(thiophen-2-yl)nicotinamide (selective H-PGDS inhibitor with low micromolar potency in the inhibition of the purified enzyme) [Christ 2010]; N-(1-amino-3-(1H-indol-3-yl)-1-oxopropan-2-yl)-3'-hydroxybiphenyl-4-carboxamide [Christ 2010]; N-(1-amino-3-(1H-indol-3-yl)-1-oxopropan-2-yl)-5-(3-hydroxyphenyl)thiophene-2-carboxamide [Christ 2010]
Inhibitors (-) in Mus musculus: N-(1-amino-3-(4-hydroxyphenyl)-1-oxopropan-2-yl)-5-(3-hydroxyphenyl)thiophene-2-carboxamide [Christ 2010]; N-(1-amino-3-cyclohexyl-1-oxopropan-2-yl)-5-(1H-indol-4-yl)thiophene-2-carboxamide [Christ 2010]; N-(1-amino-3-methyl-1-oxobutan-2-yl)-3'-hydroxybiphenyl-4-carboxamide [Christ 2010]; N-(1-amino-4-methyl-1-oxopentan-2-yl)-3'-hydroxybiphenyl-4-carboxamide [Christ 2010]; N-(1-amino-4-methyl-1-oxopentan-2-yl)-5-(3-hydroxyphenyl)-thiophene-2-carboxamide [Christ 2010]; N-(2-amino-2-oxoethyl)-5-(3-hydroxyphenyl)thiophene-2-carboxamide [Christ 2010]; N-(diphenylmethyl)-2-(3-hydroxyphenyl)-1,3-thiazole-4-carboxamide [Christ 2010]; N-(diphenylmethyl)-2-phenyl-1,3-thiazole-4-carboxamide [Christ 2010]; N-(diphenylmethyl)-5-(1H-indol-4-yl)thiophene-2-carboxamide [Christ 2010]; N-(diphenylmethyl)-5-phenylthiophene-2-carboxamide [Christ 2010]; N-(diphenylmethyl)-5-[3-(hydroxymethyl)phenyl]thiophene-2-carboxamide [Christ 2010]; N-(diphenylmethyl)biphenyl-4-carboxamide [Christ 2010]; N-[4-methyl-3-({3-[(4-methylpiperazin-1-yl)methyl]benzoyl}amino)phenyl]-3-phenyl-1,2-thiazole-5-carboxamide [Christ 2010]; phenyl(thiophen-2-yl)methanone [Christ 2010]
KM in Mus musculus: 0.0023 mM for (5Z,13E)-(15S)-9alpha,11alpha-epidioxy-15-hydroxyprosta-5,13-dienoate (in the presence of 1 M urea) [Inui 1999]; 0.0028 mM for (5Z,13E)-(15S)-9alpha,11alpha-epidioxy-15-hydroxyprosta-5,13-dienoate [Inui 1999]; 0.0083 mM for (5Z,13E)-(15S)-9alpha,11alpha-epidioxy-15-hydroxyprosta-5,13-dienoate (in the presence of 500 mM guanidinium hydrochloride) [Inui 1999]; 0.014 mM for (5Z,13E)-(15S)-9alpha,11alpha-epidioxy-15-hydroxyprosta-5,13-dienoate (pH 8.0) [Irikura 2009]; 0.0005 mM for prostaglandin H2 (mutant DELTA1-24_L-PGDS+S45A) [Kumasaka 2009]; 0.0008 mM for prostaglandin H2 (mutant DELTA1-24_L-PGDS) [Kumasaka 2009]; 0.0008 mM for prostaglandin H2 (mutant DELTA1-24_L-PGDS+W54A/H111A) [Kumasaka 2009]; 0.0012 mM for prostaglandin H2 (mutant DELTA1-24_L-PGDS+S45A/S81A) [Kumasaka 2009]; 0.0012 mM for prostaglandin H2 (mutant DELTA1-24_L-PGDS+S45A/T67A/S81A) [Kumasaka 2009]; 0.0013 mM for prostaglandin H2 (mutant DELTA1-24_L-PGDS+W45A) [Kumasaka 2009]; 0.0014 mM for prostaglandin H2 (mutant DELTA1-24_L-PGDS+H111A) [Kumasaka 2009]; 0.0014 mM for prostaglandin H2 (mutant DELTA1-24_L-PGDS+H116A) [Kumasaka 2009]; 0.0015 mM for prostaglandin H2 (mutant DELTA1-24_L-PGDS+S81A) [Kumasaka 2009]; 0.0016 mM for prostaglandin H2 (mutant DELTA1-24_L-PGDS+P110A) [Kumasaka 2009]; 0.0021 mM for prostaglandin H2 (mutant DELTA1-24_L-PGDS+S45A/T67A) [Kumasaka 2009]; 0.0021 mM for prostaglandin H2 (mutant DELTA1-24_L-PGDS+T67A/S81A) [Kumasaka 2009]; 0.0028 mM for prostaglandin H2 (mutant DELTA1-24_L-PGDS+T67A) [Kumasaka 2009]
kcat in Mus musculus: 0.37 s-1 for (5Z,13E)-(15S)-9alpha,11alpha-epidioxy-15-hydroxyprosta-5,13-dienoate [Inui 1999]; 0.5 s-1 for (5Z,13E)-(15S)-9alpha,11alpha-epidioxy-15-hydroxyprosta-5,13-dienoate (in the presence of 1 M urea) [Inui 1999]; 0.95 s-1 for (5Z,13E)-(15S)-9alpha,11alpha-epidioxy-15-hydroxyprosta-5,13-dienoate (in the presence of 500 mM guanidinium hydrochloride) [Inui 1999]
Specific activity in Mus musculus: 14.9 µmol/min/mg (chimeric protein construct carrying the mouse amino-terminal portion from D25 to L84, and zebrafish carboxyl-terminal portion from K79 to A184) [Fujimori 2006]; 434 µmol/min/mg (wild-type, pH 8.0, 25°C) [Fujimori 2006]
Function in Mus musculus: physiological function (lipocalin type prostaglandin D synthase is a multi-functional protein acting as a somnogen (PGD2)-producing enzyme, an extracellular transporter of various lipophilic ligands, and an amyloid-beta chaperone in human cerebrospinal fluid) [Kumasaka 2009]; physiological function (lipocalin-type prostaglandin D synthase acts as both a PGD2 synthase and an extracellular transporter for small lipophilic molecules) [Miyamoto 2010]; malfunction (dextran sodium sulfate treatment to L-PGDS-deficientmice shows lower ulcerative colitis disease activity than control mice) [Hokari 2011]; malfunction (the stable transfection with antisense L-PGDS induces markedly the stimulation of fat storage in cultured adipocytes during the maturation phase) [Chowdhury 2011]; malfunction (double knockout mice, lacking lipocalin prostaglandin D synthase as well as PPARgamma2, have impaired carbohydrate and lipid metabolism with glucose tolerance compared to any other genotypes, their interscapular brown adipose tissue exhibits greater lipid content than that of wild-type mice, which is independent of PPARgamma2 dysfunction. In subcutaneous white adipose tissue, L-PGDS KO mice exhibit a 4fold increase in UCP1 expression and a reduction in adipogenic marker aP2 expression. Phenotypes, overview) [Virtue 2012]; physiological function (requirement of the enzyme for maintenance of subcutaneous white adipose tissue function. The enzyme and peroxisome proliferator-activated receptor gamma2 coordinate to regulate carbohydrate and lipid metabolism) [Virtue 2012]; physiological function (higher enzyme concentrations significantly reduce the secretion of glucagon in alpha cells, which may contribute to the pathogenesis of diabetes) [Davani 2015]; malfunction (enzyme deficiency accelerates the growth of melanoma in mice. Enzyme deficiency results in functional changes of tumor endothelial cells such as accelerated vascular hyperpermeability, angiogenesis, and endothelial-to-mesenchymal transition in tumors, which in turn reduce tumor cell apoptosis) [Omori 2018]; malfunction (the incidence of preterm birth is significantly reduced to 40% in enzyme-deficient knockout mice) [Kumar 2015]
Expression in Mus musculus: up-regulated (expression levels of L-PGDS mRNA and protein are significantly increased after 14 days of hypoxia) [Han 2009]; down-regulated (L-PGDS knockout mice are generated) [Saleem 2009]; up-regulated (the level of L-PGDS mRNA expression is increased 20fold in ulcerative colitis and increases with disease activity) [Hokari 2011]; up-regulated (mice lacking PPARgamma2 have elevated levels of lipocalin prostaglandin D synthase expression in brown adipose tissue and subcutaneous white adipose tissue) [Virtue 2012]
Localisation in Mus musculus: cytoplasm [Mathurin 2011]
Source tissue in Mus musculus: epididymis (L-PGDS expression in mouse epididymis gradually declines in parallel to the declining concentration of endogenous androgen after castration and increases with the treatment of exogenous testosterone) [Zhu 2004]; testis (both L-PGDS mRNA and protein are highly expressed in the interstitial tissue of adult testis. L-PGDS mRNA is first detected on day 30 after birth and exhibits an abundant signal in adult caput and cauda epididymis) [Zhu 2004]; gut mucosa [Park 2007]; macrophage (of gut mucosa) [Park 2007]; monocyte (of gut mucosa) [Park 2007]; macrophage (bone-marrow derived macrophage, lung and alveolar macrophage. Treatment with Escherichia coli lipopolysaccharide or Pseudomonas induce enzyme expression. Induction is regulated positively by AP-1 and negatively by p53) [Joo 2007]; brain (enzyme mRNA is up-regulated in mouse model of globoid cell leukodystrophy or Krabbes disease, of Tay-Sachs disease, Sandhoff disease, GM1 gangliosidosis and Niemann-Pick type C1 disease,. Oligodendrocytes of all these mouse models show strong immunoreactivity for enzyme, but not astrocytes or microglia) [Mohri 2006]; brain [Irikura 2009, Saleem 2009]; adipocyte [Ragolia 2008]; heart [Han 2009]; lung [Han 2009]; myocardium (auricle, ventricle) [Han 2009]; pulmonary venous myocardium [Han 2009]; testis [Han 2009]; central nervous system [Saleem 2009]; brain (ischemic region, contralateral cortex) [Liu 2009]; microglia [Liu 2009]; colonic mucosa [Hokari 2011]; lamina propria [Hokari 2011]; lamina propria (infiltrating cell) [Hokari 2011]; MEF cell [Mathurin 2011]; bone marrow-derived macrophage (primary cell) [Christ 2010]; primary bone marrow-derived macrophage [Christ 2010]; brown adipose tissue [Virtue 2012]; epididymis [Virtue 2012]; white adipose tissue (e.g. epididymal) [Virtue 2012]; alpha-TC1.6 cell [Davani 2015]; pancreatic islet [Davani 2015]; macrophage [Virtue 2015]; white adipose tissue [Virtue 2015]; B16-F1 cell [Omori 2018]; endothelial cell [Omori 2018]; Lewis lung carcinoma cell [Omori 2018]; melanoma cell [Omori 2018]
Variants in Mus musculus: disruption of gene for hematopoietic prostaglandin synthase in ApcMin/+ mice bearing a defect in the adenomatous polyposis coli gene which leads to development of many adenomas leads to 50% more intestinal adenomas compared with controls. Tumour size is not affected [Park 2007]; chimeric protein construct carrying the mouse amino-terminal portion from D25 to L84, and zebrafish carboxyl-terminal portion from K79 to A184, shows weak enzymic activity [Fujimori 2006]; transgenic mice overexpressing the enzyme improve clearance of Pseudomonas from the lung compared with nontransgenic mice, as does intratracheal instillation of prostaglandin D2. Enzyme knock-out mice show impaired ability to remove Pseudomonas from the lung [Joo 2007]; enzyme knockout animals and transgenic animals. Knockout mice display a more severe inflammatory response that fails to resolve, whereas transgenic mice have little detectable inflammation. Lymphocytes isolated from inguinal lymph nodes of knockout mice show hyperproliferation and increased IL-2 synthesis effects that are rescued by 15-deoxy-DELTA12,14-prostaglandin J2, but not prostaglandin D2 [Trivedi 2006]; C65A (mutant binds all-trans-retinoic acid, bilirubin and biliverdin with high affinity. Radius of gyration is 19.4 A for the free enzyme, and it become compact after binding of these ligands) [Inoue 2009]; C89A/C186A (mutant retains wild-type like activity and is stable) [Irikura 2009]; W54A (mutant retains wild-type like activity and is stable) [Irikura 2009]; adipocytes from lipocalin-type prostaglandin synthase-D knockout mice are significantly less sensitive to insulin-stimulated glucose transport than wild-type [Ragolia 2008]; DELTA1-24_C65A (mutant) [Kumasaka 2009]; DELTA1-24_C65A+H111A (mutant) [Kumasaka 2009]; DELTA1-24_C65A+P110A (mutant) [Kumasaka 2009]; DELTA1-24_C65A+W54A (mutant) [Kumasaka 2009]; DELTA1-24_L-PGDS (mutant) [Kumasaka 2009]; DELTA1-24_L-PGDS+H111A (mutant) [Kumasaka 2009]; DELTA1-24_L-PGDS+H116A (mutant) [Kumasaka 2009]; DELTA1-24_L-PGDS+P110A (mutant) [Kumasaka 2009]; DELTA1-24_L-PGDS+S45A (mutant) [Kumasaka 2009]; DELTA1-24_L-PGDS+S45A/S81A (mutant) [Kumasaka 2009]; DELTA1-24_L-PGDS+S45A/T67A (mutant) [Kumasaka 2009]; DELTA1-24_L-PGDS+S45A/T67A/S81A (mutant) [Kumasaka 2009]; DELTA1-24_L-PGDS+S81A (mutant) [Kumasaka 2009]; DELTA1-24_L-PGDS+T67A (mutant) [Kumasaka 2009]; DELTA1-24_L-PGDS+T67A/S81A (mutant) [Kumasaka 2009]; DELTA1-24_L-PGDS+W45A (mutant) [Kumasaka 2009]; DELTA1-24_L-PGDS+W54A/H111A (mutant) [Kumasaka 2009]
Variants in Mus musculus: DELTA1-24_C65A L-PGDS (mutant, preserves a disulfide bond between Cys89 and Cys186) [Miyamoto 2010]; generation of double knock out mice lacking lipocalin prostaglandin D synthase and PPARgamma2 [Virtue 2012]
Molecular weight in Mus musculus: 20000 Da (L-PGDS) [Miyamoto 2010]; 21000 Da (L-PGDS bound to biliverdin) [Miyamoto 2010]; 26000 Da (determined by SDS-PAGE and Western Blot analysis) [Liu 2009]; 25000 Da (SDS-PAGE) [Mathurin 2011]
pH optimum in Mus musculus: 8 (activity assay) [Kumasaka 2009]
Temperature optimum in Mus musculus: 25 °C (activity assay) [Kumasaka 2009]
Thermal stability in Mus musculus: thermal unfolding is completely reversible at pH 4.0, with the presence of an intermediate state I between the native state N and the unfolded state U. Transition temperatures of the N-I and I-U transitions are 48.2 and 60.3°C, respectively. In the intermediate state, the main chain retains its characteristic beta-sheet structure without side.chain interactions [Iida 2008]
Crystal structure in Mus musculus: NMR solution structure, enzyme consists of an eight-stranded, antiparallel beta-barrel and a long alpha-helix associated with the outer surface of the barrel. The interior of the barrel forms a hydrophobic cavity containing two pockets. Prostaglandin H2 almost fully occupies hydrophilic pocket 1, in which C65 is located, and all-trans retinoic acid occupies hydrophilic pocket 2 [Shimamoto 2007]; mutant DELTA1-24_C65A L-PGDS is crystallized in two different crystal forms representing the conformational change between the open and closed states of the cavity of the beta-barrel, the structures are determined to resolutions of 2.1 and 2.0 A [Kumasaka 2009]
Cloning in Mus musculus: expression in Escherichia coli [Inui 1999, Iida 2008]; expression of cDNA in Escherichia coli [Inui 1999]; expression as glutathione S-transferase fusion protein in Escherichia coli [Inoue 2009]; for expression in Escherichia coli cells [Kumasaka 2009]; for expression in Escherichia coli BL21DE3 cells [Miyamoto 2010]; expressed in 3T3-L1 cells [Chowdhury 2011]; expressed in Escherichia coli C41(DE3) cells [Mathurin 2011]; expressed in Escherichia coli BL21(DE3) cells [Christ 2010]
Purification in Mus musculus: the DELTA1-24_C65A L-PGDS mutant is purified on a glutathione-Sepharose 4B column and incubated with thrombin to release the L-PGDS, the protein is further purified by gel filtration [Miyamoto 2010]; Ni-NTA agarose column chromatography and glutathione-Sepharose column chromatography [Mathurin 2011]; GST-Prep column chromatography [Christ 2010]
Renaturation in Mus musculus: complete recovery of activity after denaturation with 2 M guanidinium hydrochloride or 4 M urea [Inui 1999]; thermal unfolding is completely reversible at pH 4.0. Differential scanning calorimetry data show no concentration dependency. Presence of an intermediate state I between the native state N and the unfolded state U. Transition temperatures of the N-I and I-U transitions are 48.2 and 60.3°C, respectively. In the intermediate state, the main chain retains its characteristic beta-sheet structure without side.chain interactions [Iida 2008]
Application in Mus musculus: medicine (hematopoitic prostaglandin synthase controls an inhibitory effect on intestinal tumours) [Park 2007]; medicine (transgenic mice overexpressing the enzyme improve clearance of Pseudomonas from the lung compared with nontransgenic mice, as does intratracheal instillation of prostaglandin D2. Enzyme knock-out mice show impaired ability to remove Pseudomonas from the lung. Potential therapeutic use of enzyme or prostaglandin D2 against Pseudomonas pneumoniae) [Joo 2007]; medicine (enzyme mRNA is up-regulated in mouse model of globoid cell leukodystrophy or Krabbes disease, of Tay-Sachs disease, Sandhoff disease, GM1 gangliosidosis and Niemann-Pick type C1 disease,. Oligodendrocytes of all these mouse models show strong immunoreactivity for enzyme, but not astrocytes or microglia) [Mohri 2006]; medicine (the lipocalin-type prostaglandin D synthase, prostaglandin D2, and prostaglandin D receptor system plays a pivotal role in the regulation of physiological sleep) [Qu 2006]; medicine (hematopoietic prostaglandin D2 synthase derived prostaglandins may protect against inflammatory diseases, where T-lymphocytes play a pathogenic role, as in rheumatoid arthritis, atopic eczema, and chronic rejection) [Trivedi 2006]; medicine (prostaglandin D2 stimulates food intake after intracerebroventricular administration in mice. Central administration of an antagonist or antisense oligodeoxynucleotide for the DP1 receptor remarkably decreases food intake, body weight and fat mass. Hypothalamic mRNA levels of lipocalin-type PGD synthase are up-regulated after fasting) [Ohinata 2008]; nutrition (prostaglandin D2 stimulates food intake after intracerebroventricular administration in mice. Central administration of an antagonist or antisense oligodeoxynucleotide for the DP1 receptor remarkably decreases food intake, body weight and fat mass. Hypothalamic mRNA levels of lipocalin-type PGD synthase are up-regulated after fasting) [Ohinata 2008]; medicine (orally administered AT-56, i.e. 4-dibenzo [a,d]cyclohepten-5-ylidene-1-[4-(2H-tetrazol-5-yl)-butyl]-piperidine, below 30 mg/kg body weight decreases the prostaglandin D2 production to 40% in the brain of H-PGDS-deficient mice after a stab-wound injury in a dose-dependent manner without affecting the production of prostaglandin E2 and prostaglandin F2alpha, and also suppresses the accumulation of eosinophils and monocytes in the bronco-alveolar lavage fluid from the antigen-induced lung inflammation model of human L-PGDS-transgenic mice) [Irikura 2009]
Application in Mus musculus: medicine (induction of L-PGDS expression in the heart as a response to hemodynamic stress) [Han 2009]; medicine (L-PGDS is beneficial for protecting the brain against transient and permanent cerebral ischemia, these results provide a better understanding of the role played by the enzymes that control eicosanoid synthesis and how they can be utilized as potential targets to prevent damage following either acute or potentially chronic neurological disorders) [Saleem 2009]; medicine (the results demonstrate that the neuroprotective effects of hematopoietic prostaglandin D synthase in the model are mediated by suppression of activation and infiltration of inflammatory cells) [Liu 2009]
Names used in Mus musculus: lipocalin-type prostaglandin d synthase [Inui 1999, Han 2009, Miyamoto 2010, Saleem 2009, Hokari 2011, Chowdhury 2011, Omori 2018]; lipocalin-type prostaglandin d synthase (i.e. L-PGDS) [Inui 1999]; L-PGDS [Zhu 2004, Han 2009, Kumasaka 2009, Miyamoto 2010, Saleem 2009, Hokari 2011, Chowdhury 2011, Virtue 2012, Davani 2015, Omori 2018, Kumar 2015]; lipocalin type prostaglandin D synthase [Kumasaka 2009]; lipocalin-type PGD synthase [Miyamoto 2010]; Prostaglandin-H2 D-isomerase [Miyamoto 2010]; lipocalin-prostaglandin D synthase [Saleem 2009]; Hematopoietic prostaglandin D synthase [Liu 2009]; HPGDS [Liu 2009]; L-PGDS (also called beta-trace) [Mathurin 2011]; L-prostaglandin D synthase [Mathurin 2011]; L-type prostaglandin synthase [Mathurin 2011]; H-PGDS [Christ 2010, Virtue 2015]; hematopoietic prostaglandin D2 synthase [Christ 2010]; lipocalin prostaglandin D synthase [Virtue 2012]; lipocalin-type prostaglandin D2 synthase [Davani 2015, Kumar 2015]; haematopoietic prostaglandin D synthase [Virtue 2015]; PTGDS [Omori 2018]

References:
[Shimizu 1982] Shimizu, T.; Yamamoto, S.; Hayaishi, O. Purification of PGH-PDG isomerase from rat brain (1982), Methods Enzymol., 86, 73-77.
[Toh 1996] Toh, H.; Kubodera, H.; Nakajima, N.; Sekiya, T.; Eguchi, N.; Tanaka, T.; Urade, Y.; Hayaishi, O. Glutathione-independent prostaglandin D synthase as a lead molecule for designing new functional proteins (1996), Protein Eng., 9, 1067-1082.
[Inui 1999] Inui, T.; Ohkubo, T.; Urade, Y.; Hayaishi, O. Enhancement of lipocalin-type prostaglandin D synthase enzyme activity by guanidine hydrochloride (1999), Biochem. Biophys. Res. Commun., 266, 641-646.
[Zhu 2004] Zhu, H.; Ma, H.; Ni, H.; Ma, X.H.; Mills, N.; Yang, Z.M. L-prostaglandin D synthase expression and regulation in mouse testis and epididymis during sexual maturation and testosterone treatment after castration (2004), Endocrine, 24, 39-45.
[Park 2007] Park, J.M.; Kanaoka, Y.; Eguchi, N.; Aritake, K.; Grujic, S.; Materi, A.M.; Buslon, V.S.; Tippin, B.L.; Kwong, A.M.; Salido, E.; French, S.W.; Urade, Y.; Lin, H.J. Hematopoietic prostaglandin D synthase suppresses intestinal adenomas in ApcMin/+ mice (2007), Cancer Res., 67, 881-889.
[Fujimori 2006] Fujimori, K.; Inui, T.; Uodome, N.; Kadoyama, K.; Aritake, K.; Urade, Y. Zebrafish and chicken lipocalin-type prostaglandin D synthase homologues: Conservation of mammalian gene structure and binding ability for lipophilic molecules, and difference in expression profile and enzyme activity (2006), Gene, 375, 14-25.
[Shimamoto 2007] Shimamoto, S.; Yoshida, T.; Inui, T.; Gohda, K.; Kobayashi, Y.; Fujimori, K.; Tsurumura, T.; Aritake, K.; Urade, Y.; Ohkubo, T. NMR solution structure of lipocalin-type prostaglandin D synthase: evidence for partial overlapping of catalytic pocket and retinoic acid-binding pocket within the central cavity (2007), J. Biol. Chem., 282, 31373-31379.
[Joo 2007] Joo, M.; Kwon, M.; Sadikot, R.T.; Kingsley, P.J.; Marnett, L.J.; Blackwell, T.S.; Peebles, R.S.; Urade, Y.; Christman, J.W. Induction and function of lipocalin prostaglandin D synthase in host immunity (2007), J. Immunol., 179, 2565-2575.
[Mohri 2006] Mohri, I.; Taniike, M.; Okazaki, I.; Kagitani-Shimono, K.; Aritake, K.; Kanekiyo, T.; Yagi, T.; Takikita, S.; Kim, H.S.; Urade, Y.; Suzuki, K. Lipocalin-type prostaglandin D synthase is up-regulated in oligodendrocytes in lysosomal storage diseases and binds gangliosides (2006), J. Neurochem., 97, 641-651.
[Qu 2006] Qu, W.M.; Huang, Z.L.; Xu, X.H.; Aritake, K.; Eguchi, N.; Nambu, F.; Narumiya, S.; Urade, Y.; Hayaishi, O. Lipocalin-type prostaglandin D synthase produces prostaglandin D2 involved in regulation of physiological sleep (2006), Proc. Natl. Acad. Sci. USA, 103, 17949-17954.
[Trivedi 2006] Trivedi, S.G.; Newson, J.; Rajakariar, R.; Jacques, T.S.; Hannon, R.; Kanaoka, Y.; Eguchi, N.; Colville-Nash, P.; Gilroy, D.W. Essential role for hematopoietic prostaglandin D2 synthase in the control of delayed type hypersensitivity (2006), Proc. Natl. Acad. Sci. USA, 103, 5179-5184.
[Iida 2008] Iida, T.; Nishimura, S.; Mochizuki, M.; Uchiyama, S.; Ohkubo, T.; Urade, Y.; Tanaka, A.; Inui, T. Thermal unfolding mechanism of lipocalin-type prostaglandin D synthase (2008), FEBS J., 275, 233-241.
[Ohinata 2008] Ohinata, K.; Takagi, K.; Biyajima, K.; Fujiwara, Y.; Fukumoto, S.; Eguchi, N.; Urade, Y.; Asakawa, A.; Fujimiya, M.; Inui, A.; Yoshikawa, M. Central prostaglandin D(2) stimulates food intake via the neuropeptide Y system in mice (2008), FEBS Lett., 582, 679-684.
[Inoue 2009] Inoue, K.; Yagi, N.; Urade, Y.; Inui, T. Compact packing of lipocalin-type prostaglandin D synthase induced by binding of lipophilic ligands (2009), J. Biochem., 145, 169-175.
[Irikura 2009] Irikura, D.; Aritake, K.; Nagata, N.; Maruyama, T.; Shimamoto, S.; Urade, Y. Biochemical, functional and pharmacological characterization of AT-56, an orally active and selective inhibitor of lipocalin-type prostaglandin d synthase (2009), J. Biol. Chem., 284, 7623-7630.
[Ragolia 2008] Ragolia, L.; Hall, C.E.; Palaia, T. Lipocalin-type prostaglandin D(2) synthase stimulates glucose transport via enhanced GLUT4 translocation (2008), Prostaglandins Other Lipid Mediat., 87, 34-41.
[Han 2009] Han, F.; Takeda, K.; Ishikawa, K.; Ono, M.; Date, F.; Yokoyama, S.; Furuyama, K.; Shinozawa, Y.; Urade, Y.; Shibahara, S. Induction of lipocalin-type prostaglandin D synthase in mouse heart under hypoxemia (2009), Biochem. Biophys. Res. Commun., 385, 449-453.
[Kumasaka 2009] Kumasaka, T.; Aritake, K.; Ago, H.; Irikura, D.; Tsurumura, T.; Yamamoto, M.; Miyano, M.; Urade, Y.; Hayaishi, O. Structural basis of the catalytic mechanism operating in open-closed conformers of lipocalin type prostaglandin D synthase (2009), J. Biol. Chem., 284, 22344-22352.
[Miyamoto 2010] Miyamoto, Y.; Nishimura, S.; Inoue, K.; Shimamoto, S.; Yoshida, T.; Fukuhara, A.; Yamada, M.; Urade, Y.; Yagi, N.; Ohkubo, T.; Inui, T. Structural analysis of lipocalin-type prostaglandin D synthase complexed with biliverdin by small-angle X-ray scattering and multi-dimensional NMR (2010), J. Struct. Biol., 169, 209-218.
[Saleem 2009] Saleem, S.; Shah, Z.A.; Urade, Y.; Dore, S. Lipocalin-prostaglandin D synthase is a critical beneficial factor in transient and permanent focal cerebral ischemia (2009), Neuroscience, 160, 248-254.
[Liu 2009] Liu, M.; Eguchi, N.; Yamasaki, Y.; Urade, Y.; Hattori, N.; Urabe, T. Protective role of hematopoietic prostaglandin D synthase in transient focal cerebral ischemia in mice (2009), Neuroscience, 163, 296-307.
[Hokari 2011] Hokari, R.; Kurihara, C.; Nagata, N.; Aritake, K.; Okada, Y.; Watanabe, C.; Komoto, S.; Nakamura, M.; Kawaguchi, A.; Nagao, S.; Urade, Y.; Miura, S. Increased expression of lipocalin-type-prostaglandin D synthase in ulcerative colitis and exacerbating role in murine colitis (2011), Am. J. Physiol. Gastrointest. Liver Physiol., 300, G401-G408.
[Chowdhury 2011] Chowdhury, A.A.; Hossain, M.S.; Rahman, M.S.; Nishimura, K.; Jisaka, M.; Nagaya, T.; Shono, F.; Yokota, K. Sustained expression of lipocalin-type prostaglandin D synthase in the antisense direction positively regulates adipogenesis in cloned cultured preadipocytes (2011), Biochem. Biophys. Res. Commun., 411, 287-292.
[Mathurin 2011] Mathurin, K.; Gallant, M.A.; Germain, P.; Allard-Chamard, H.; Brisson, J.; Iorio-Morin, C.; de Brum Fernandes, A.; Caron, M.G.; Laporte, S.A.; Parent, J.L. An interaction between L-prostaglandin D synthase and arrestin increases PGD2 production (2011), J. Biol. Chem., 286, 2696-2706.
[Christ 2010] Christ, A.N.; Labzin, L.; Bourne, G.T.; Fukunishi, H.; Weber, J.E.; Sweet, M.J.; Smythe, M.L.; Flanagan, J.U. Development and characterization of new inhibitors of the human and mouse hematopoietic prostaglandin D2 synthases (2010), J. Med. Chem., 53, 5536-5548.
[Virtue 2012] Virtue, S.; Masoodi, M.; Velagapudi, V.; Tan, C.Y.; Dale, M.; Suorti, T.; Slawik, M.; Blount, M.; Burling, K.; Campbell, M.; Eguchi, N.; Medina-Gomez, G.; Sethi, J.K.; Ore?i?, M.; Urade, Y.; Griffin, J.L.; Vidal-Puig, A. Lipocalin prostaglandin D synthase and PPARgamma2 coordinate to regulate carbohydrate and lipid metabolism in vivo (2012), PLoS ONE, 7, e39512.
[Davani 2015] Davani, D.; Kumar, S.; Palaia, T.; Hall, C.; Ragolia, L. Lipocalin-type prostaglandin D2 synthase reduces glucagon secretion in alpha TC-1 clone 6 cells via the DP1 receptor (2015), Biochem. Biophys. Rep., 4, 224-227 .
[Virtue 2015] Virtue, S.; Masoodi, M.; de Weijer, B.A.; van Eijk, M.; Mok, C.Y.; Eiden, M.; Dale, M.; Pirraco, A.; Serlie, M.J.; Griffin, J.L.; Vidal-Puig, A. Prostaglandin profiling reveals a role for haematopoietic prostaglandin D synthase in adipose tissue macrophage polarisation in mice and humans (2015), Int. J. Obes., 39, 1151-1160 .
[Omori 2018] Omori, K.; Morikawa, T.; Kunita, A.; Nakamura, T.; Aritake, K.; Urade, Y.; Fukayama, M.; Murata, T. Lipocalin-type prostaglandin D synthase-derived PGD2 attenuates malignant properties of tumor endothelial cells (2018), J. Pathol., 244, 84-96 .
[Kumar 2015] Kumar, S.; Palaia, T.; Hall, C.; Ragolia, L. Role of lipocalin-type prostaglandin D2 synthase (L-PGDS) and its metabolite, prostaglandin D2, in preterm birth (2015), Prostaglandins Other Lipid Mediat., 118-119, 28-33 .